MNXR182690: ALCOHOL-DEHYDROGENASE-NADP+-RXN.c.cornexp.BENZYL-ALCOHOL_CPD-7620_NADP_NADPH

Reaction: benzyl alcohol + NADP(+) = NADPH + heptanal
Not balanced or not checked.
Compounds:
- benzyl alcohol (MNXM562; chebi:17987), C7H8O, charge 0, SMILES OCC1=CC=CC=C1
- NADP(+) (MNXM5; chebi:58349), C21H25N7O17P3, charge -3, SMILES NC(=O)C1=CC=C[N+]([C@@H]2O[C@H](COP(=O)([O-])OP(=O)([O-])OC[C@H]3O[C@@H](N4C=NC5=C4N=CN=C5N)[C@H](OP(=O)([O-])[O-])[C@@H]3O)[C@@H](O)[C@H]2O)=C1
- NADPH (MNXM738702; chebi:57783), C21H26N7O17P3, charge -4, SMILES NC(=O)C1=CN([C@@H]2O[C@H](COP(=O)([O-])OP(=O)([O-])OC[C@H]3O[C@@H](N4C=NC5=C4N=CN=C5N)[C@H](OP(=O)([O-])[O-])[C@@H]3O)[C@@H](O)[C@H]2O)C=CC1
- heptanal (MNXM8711; chebi:34787), C7H14O, charge 0, SMILES CCCCCCC=O
EC numbers: 1.1.1.71 (alcohol dehydrogenase [NAD(P)(+)])

The same reaction in each source database:
- ModelSEED rxn39025 (ALCOHOL-DEHYDROGENASE-NADP+-RXN.c.cornexp.BENZYL-ALCOHOL_CPD-7620_NADP_NADPH): NADP + 7 H+ + Phenylcarbinol = NADPH + Heptanal
